Relations of Homo sapiens NECTIN3-AS1 in Comparative Toxicogenomics Database, through Pathway Commons

NECTIN3-AS1 is affected by methylmercury chloride [PMID 28001369].